Pathway: protoheme biosynthesis
Organism: Prochlorococcus marinus (strain MIT 9303)

Class: Porphyrin-containing compound metabolism

Sub-pathway: protoheme from protoporphyrin-IX
Step 1 of 1: Ferrochelatase, gene hemH (P9303_07661), UniProt A2C7Q7, EC 4.98.1.1
  heme b + 2 H(+) = protoporphyrin IX + Fe(2+) [RHEA:22584]
  Location: Cytoplasm
  Function: Catalyzes the ferrous insertion into protoporphyrin IX.
  Evidence for the pathway: by sequence model
